Organism: Acinetobacter baumannii (strain ACICU)

Sub-pathway: (S)-ureidoglycolate from allantoate (aminidohydrolase route)
Step 1 of 1: Probable allantoicase, gene alc (ACICU_03554), UniProt B2I1L5, EC 3.5.3.4
  allantoate + H2O = (S)-ureidoglycolate + urea [RHEA:11016]
  Evidence for the pathway: by sequence model

Pathway: (S)-allantoin degradation (nitrogen metabolism) in Acinetobacter baumannii (strain ACICU).
